Pathway: oxidative phosphorylation
Organism: Carlito syrichta (Philippine tarsier) (Tarsius syrichta)

Class: Energy metabolism

Member: Cytochrome c oxidase subunit 6B1, gene COX6B1, UniProt Q7YRK6
  Location: Mitochondrion inner membrane; Peripheral membrane protein; Intermembrane side
  Function: Component of the cytochrome c oxidase, the last enzyme in the mitochondrial electron transport chain which drives oxidative phosphorylation. The respiratory chain contains 3 multisubunit complexes succinate dehydrogenase (complex II, CII), ubiquinol-cytochrome c oxidoreductase (cytochrome b-c1 complex, complex III, CIII) and cytochrome c oxidase (complex IV, CIV), that cooperate to transfer electrons derived from NADH and succinate to molecular oxygen, creating an electrochemical gradient over the inner membrane that drives transmembrane transport and the ATP synthase. Cytochrome c oxidase is the component of the respiratory chain that catalyzes the reduction of oxygen to water. Electrons originating from reduced cytochrome c in the intermembrane space (IMS) are transferred via the dinuclear copper A center (CU(A)) of subunit 2 and heme A of subunit 1 to the active site in subunit 1, a binuclear center (BNC) formed by heme A3 and copper B (CU(B)). The BNC reduces molecular oxygen to 2 water molecules using 4 electrons from cytochrome c in the IMS and 4 protons from the mitochondrial matrix.
  Evidence for the pathway: by similarity
Member: Cytochrome c oxidase subunit 6C, gene COX6C, UniProt Q7YRK7
  Location: Mitochondrion inner membrane; Single-pass membrane protein
  Function: Component of the cytochrome c oxidase, the last enzyme in the mitochondrial electron transport chain which drives oxidative phosphorylation. The respiratory chain contains 3 multisubunit complexes succinate dehydrogenase (complex II, CII), ubiquinol-cytochrome c oxidoreductase (cytochrome b-c1 complex, complex III, CIII) and cytochrome c oxidase (complex IV, CIV), that cooperate to transfer electrons derived from NADH and succinate to molecular oxygen, creating an electrochemical gradient over the inner membrane that drives transmembrane transport and the ATP synthase. Cytochrome c oxidase is the component of the respiratory chain that catalyzes the reduction of oxygen to water. Electrons originating from reduced cytochrome c in the intermembrane space (IMS) are transferred via the dinuclear copper A center (CU(A)) of subunit 2 and heme A of subunit 1 to the active site in subunit 1, a binuclear center (BNC) formed by heme A3 and copper B (CU(B)). The BNC reduces molecular oxygen to 2 water molecules using 4 electrons from cytochrome c in the IMS and 4 protons from the mitochondrial matrix.
  Evidence for the pathway: by similarity
Member: Cytochrome c oxidase subunit 7C, mitochondrial, gene COX7C, UniProt Q7YRK5
  Location: Mitochondrion inner membrane; Single-pass membrane protein
  Function: Component of the cytochrome c oxidase, the last enzyme in the mitochondrial electron transport chain which drives oxidative phosphorylation. The respiratory chain contains 3 multisubunit complexes succinate dehydrogenase (complex II, CII), ubiquinol-cytochrome c oxidoreductase (cytochrome b-c1 complex, complex III, CIII) and cytochrome c oxidase (complex IV, CIV), that cooperate to transfer electrons derived from NADH and succinate to molecular oxygen, creating an electrochemical gradient over the inner membrane that drives transmembrane transport and the ATP synthase. Cytochrome c oxidase is the component of the respiratory chain that catalyzes the reduction of oxygen to water. Electrons originating from reduced cytochrome c in the intermembrane space (IMS) are transferred via the dinuclear copper A center (CU(A)) of subunit 2 and heme A of subunit 1 to the active site in subunit 1, a binuclear center (BNC) formed by heme A3 and copper B (CU(B)). The BNC reduces molecular oxygen to 2 water molecules using 4 electrons from cytochrome c in the IMS and 4 protons from the mitochondrial matrix.
  Evidence for the pathway: by similarity
Member: Cytochrome c oxidase subunit 8A, mitochondrial, gene COX8A, UniProt Q863G4
  Location: Mitochondrion inner membrane; Single-pass membrane protein
  Function: Component of the cytochrome c oxidase, the last enzyme in the mitochondrial electron transport chain which drives oxidative phosphorylation. The respiratory chain contains 3 multisubunit complexes succinate dehydrogenase (complex II, CII), ubiquinol-cytochrome c oxidoreductase (cytochrome b-c1 complex, complex III, CIII) and cytochrome c oxidase (complex IV, CIV), that cooperate to transfer electrons derived from NADH and succinate to molecular oxygen, creating an electrochemical gradient over the inner membrane that drives transmembrane transport and the ATP synthase. Cytochrome c oxidase is the component of the respiratory chain that catalyzes the reduction of oxygen to water. Electrons originating from reduced cytochrome c in the intermembrane space (IMS) are transferred via the dinuclear copper A center (CU(A)) of subunit 2 and heme A of subunit 1 to the active site in subunit 1, a binuclear center (BNC) formed by heme A3 and copper B (CU(B)). The BNC reduces molecular oxygen to 2 water molecules using 4 electrons from cytochrome c in the IMS and 4 protons from the mitochondrial matrix.
  Evidence for the pathway: by similarity
Member: Cytochrome c oxidase subunit 8B, mitochondrial, gene COX8B, UniProt Q863F9
  Location: Mitochondrion inner membrane; Single-pass membrane protein
  Function: Component of the cytochrome c oxidase, the last enzyme in the mitochondrial electron transport chain which drives oxidative phosphorylation. The respiratory chain contains 3 multisubunit complexes succinate dehydrogenase (complex II, CII), ubiquinol-cytochrome c oxidoreductase (cytochrome b-c1 complex, complex III, CIII) and cytochrome c oxidase (complex IV, CIV), that cooperate to transfer electrons derived from NADH and succinate to molecular oxygen, creating an electrochemical gradient over the inner membrane that drives transmembrane transport and the ATP synthase. Cytochrome c oxidase is the component of the respiratory chain that catalyzes the reduction of oxygen to water. Electrons originating from reduced cytochrome c in the intermembrane space (IMS) are transferred via the dinuclear copper A center (CU(A)) of subunit 2 and heme A of subunit 1 to the active site in subunit 1, a binuclear center (BNC) formed by heme A3 and copper B (CU(B)). The BNC reduces molecular oxygen to 2 water molecules using 4 electrons from cytochrome c in the IMS and 4 protons from the mitochondrial matrix.
  Evidence for the pathway: by similarity
